A biosynthetic gene cluster
Organism: Pseudoalteromonas luteoviolacea 2ta16 (NCBI taxon 1353533)
Biosynthetic class: other, aminocoumarin
Locus: AUSV01000133.1, positions 32483-43745. Evidence linking the locus to the compound: Enzymatic assays; Heterologous expression; Gene expression correlated with compound production
Annotation: completeness complete, quality questionable.

Genes, in cluster order
- bmp10 (PL2TA16_01232, ESP90841.1): NAD(FAD)-dependent dehydrogenase. predicted role: biosynthetic, additional; domains Pyr_redox_2
- bmp9 (PL2TA16_01233, ESP90842.1): ferredoxin
- bmp8 (PL2TA16_01234, ESP90843.1): hypothetical protein
- bmp1 (PL2TA16_01235, ESP90844.1): putative hydrolase or acyltransferases. predicted role: biosynthetic, additional; domain order PP-binding
- bmp2 (PL2TA16_01236, ESP90845.1): Dehydrogenases (flavoprotein). predicted role: biosynthetic, additional; domains Pyr_redox_2, Trp_halogenase
- bmp3 (PL2TA16_01237, ESP90846.1): acyl-CoA dehydrogenase. predicted role: biosynthetic, additional; domains Acyl-CoA_dh_N, Acyl-CoA_dh_M, Acyl-CoA_dh_1
- bmp4 (PL2TA16_01238, ESP90847.1): amino acid adenylation domain protein. predicted role: biosynthetic, additional; domain order AMP-binding
- bmp5 (PL2TA16_01239, ESP90848.1): putative flavoprotein. predicted role: biosynthetic; domains FMO-like, Pyr_redox_2
- bmp6 (PL2TA16_01240, ESP90849.1): 4-hydroxybenzoate synthetase (chorismate lyase). predicted role: biosynthetic; domains DUF98
- bmp7 (PL2TA16_01241, ESP90850.1): cytochrome P450. predicted role: biosynthetic; domains p450

References: PMID 24974229, PMID 19122661, PMID 24446431, PMID 7600609

This cluster makes pentabromopseudilin (MIBiG BGC0000891).

Compounds
- pentabromopseudilin: C10H4Br5NO, 548.6210 Da; moieties Pyrrole ring, Bromophenol; SMILES C1=C(C=C(C(=C1Br)O)C2=C(C(=C(N2)Br)Br)Br)Br; bioactivity: antibacterial, cytotoxic, inhibitor